Asterixis
Organism: Homo sapiens
Source: DisGeNet, disease

Members (6):
CP, DRD2, HTR2A, OPRM1, PDYN, PPP1R1B